cholesterol biosynthesis I

Source: MetaCyc pathway diagram

Processes:
1. NADPH + H+ + 3-dehydro-4-methylzymosterol => 4α-methyl-zymosterol + NADP+
   catalysed by: 3-keto sterol reductase [endoplasmic reticulum lumen]; 3-keto-steroid reductase [endoplasmic reticulum membrane]
2. O2 + 2 a ferrocytochrome b5 + 4α-methyl-zymosterol + 2 H+ => H2O + 2 a ferricytochrome b5 + 4α-hydroxymethyl-5α-cholesta-8,24-dien-3β-ol
   catalysed by: C-4 methyl sterol oxidase; C-4 methyl sterol oxidase [endoplasmic reticulum membrane]
3. O2 + 4α-hydroxymethyl-5α-cholesta-8,24-dien-3β-ol + 2 H+ + 2 a ferrocytochrome b5 => 2 H2O + 4α-formyl-5α-cholesta-8,24-dien-3β-ol + 2 a ferricytochrome b5
   catalysed by: C-4 methyl sterol oxidase; C-4 methyl sterol oxidase [endoplasmic reticulum membrane]
4. H+ + 4α-formyl-5α-cholesta-8,24-dien-3β-ol + 2 a ferrocytochrome b5 + O2 => 2 a ferricytochrome b5 + H2O + 4α-carboxy-5α-cholesta-8,24-dien-3β-ol
   catalysed by: C-4 methyl sterol oxidase; C-4 methyl sterol oxidase [endoplasmic reticulum membrane]
5. 4α-carboxy-5α-cholesta-8,24-dien-3β-ol + NAD(P)+ => zymosterone + CO2 + NAD(P)H
   catalysed by: C-3 sterol dehydrogenase [endoplasmic reticulum lumen]; H105e3
6. zymosterone + NADPH + H+ => NADP+ + zymosterol
   catalysed by: 3-keto sterol reductase [endoplasmic reticulum lumen]; 3-keto-steroid reductase [endoplasmic reticulum membrane]
7. zymosterol => 5α-cholesta-7,24-dien-3β-ol
   catalysed by: 3-β-hydroxysteroid-Δ8-Δ7-isomerase (inhibited by 2,6-dimethyl-4-tridecyl-morpholine, emopamil, tamoxifen, 25-azacholesterol)
8. H+ + NADPH + 5α-cholesta-7,24-dien-3β-ol => NADP+ + lathosterol
   catalysed by: 24-dehydrocholesterol reductase precursor (needs or is activated by 1-naphthalenesulfonamide, n-(6-aminohexyl)-5- chloro-) (inhibited by trifluoperazine)
9. 2 H+ + lathosterol + 2 a ferrocytochrome b5 + O2 => 2 H2O + 7-dehydrocholesterol + 2 a ferricytochrome b5
   catalysed by: lathosterol oxidase [endoplasmic reticulum membrane]
10. H+ + 7-dehydrocholesterol + NADPH => cholesterol + NADP+
11. NAD(P)H + H+ + 2 (2E,6E)-farnesyl diphosphate => NAD(P)+ + 2 diphosphate + squalene
   catalysed by: squalene synthase; SQS [endoplasmic reticulum]; SQS1 [endoplasmic reticulum]; squalene synthetase; lycopaoctaene synthase
12. squalene + a reduced [NADPH-hemoprotein reductase] + O2 => an oxidized [NADPH-hemoprotein reductase] + (3S)-2,3-epoxy-2,3-dihydrosqualene + H2O
   catalysed by: squalene monooxygenase (needs or is activated by FAD, NADPH) (inhibited by terbinafine); squalene monooxygenase; squalene epoxidase; squalene monooxygenase [endoplasmic reticulum] (needs or is activated by FAD [endoplasmic reticulum]) (inhibited by selenite [endoplasmic reticulum], tellurite [endoplasmic reticulum])
13. (3S)-2,3-epoxy-2,3-dihydrosqualene => lanosterol
   catalysed by: Osc; 2,3-oxidosqualene-lanosterol cyclase [mitochondrial membrane part]; lanosterol synthase [endoplasmic reticulum] (inhibited by Ro 48-8701 [endoplasmic reticulum])
14. lanosterol + H+ + NADPH + O2 => 14-hydroxylanosterol + NADP+ + H2O
   catalysed by: CYPL1 [endoplasmic reticulum] (inhibited by miconazole [endoplasmic reticulum], ketoconazole [endoplasmic reticulum])
15. H+ + NADPH + 14-hydroxylanosterol + O2 => NADP+ + 2 H2O + 14-oxolanosterol
   catalysed by: CYPL1 [endoplasmic reticulum]
16. 14-oxolanosterol + O2 + NADPH => H2O + NADP+ + formate + 4,4-dimethyl-cholesta-8,14,24-trienol
   catalysed by: CYPL1 [endoplasmic reticulum]
17. NADPH + 4,4-dimethyl-cholesta-8,14,24-trienol + H+ => 4,4-dimethylzymosterol + NADP+
   catalysed by: LMN2R [nuclear inner membrane] (inhibited by cis-fenpropimorph [nuclear inner membrane], 2,6-dimethyl-4-tridecyl-morpholine [nuclear inner membrane]); C-14 sterol reductase (inhibited by fenpropimorph)
18. 2 a ferrocytochrome b5 + O2 + 4,4-dimethylzymosterol + 2 H+ => H2O + 2 a ferricytochrome b5 + 4α-hydroxymethyl-4β-methyl-5α-cholesta-8,24-dien-3β-ol
   catalysed by: C-4 methyl sterol oxidase [endoplasmic reticulum membrane]; C-4 methyl sterol oxidase
19. 2 H+ + 4α-hydroxymethyl-4β-methyl-5α-cholesta-8,24-dien-3β-ol + O2 + 2 a ferrocytochrome b5 => 2 H2O + 2 a ferricytochrome b5 + 4α-formyl-4β-methyl-5α-cholesta-8,24-dien-3β-ol
   catalysed by: C-4 methyl sterol oxidase; C-4 methyl sterol oxidase [endoplasmic reticulum membrane]
20. O2 + 2 a ferrocytochrome b5 + 4α-formyl-4β-methyl-5α-cholesta-8,24-dien-3β-ol + H+ => H2O + 2 a ferricytochrome b5 + 4α-carboxy-4β-methyl-5α-cholesta-8,24-dien-3β-ol
   catalysed by: C-4 methyl sterol oxidase [endoplasmic reticulum membrane]; C-4 methyl sterol oxidase
21. NAD(P)H + 3-dehydro-4-methylzymosterol + CO2 => 4α-carboxy-4β-methyl-5α-cholesta-8,24-dien-3β-ol + NAD(P)+
   catalysed by: 3β-hydroxysteroid dehydrogenase/C4-decarboxylase; H105e3; C-3 sterol dehydrogenase [endoplasmic reticulum lumen]

Identifier: PWY66-341
